2,3,4,5-Tetrahydro-7,8-dihydroxy-1-phenyl-1H-3-benzazepine
Meriones unguiculatus, Comparative Toxicogenomics Database, MeSH D015647

2,3,4,5-Tetrahydro-7,8-dihydroxy-1-phenyl-1H-3-benzazepine results in increased expression of protein:
- ACOT7, AKR1A1, ANXA5, CCT5, CDC42, CFL1, CFL2, CKB, CNN3, CORO1A, CTBP1, DPYSL2, DUSP3, EEF1B2, ENO1, FAHD2A, FH, FSCN1, GDA, GNAZ, GOT1, GRB2, GSTM2, HECTD1, HIBCH, HNRNPA3, HNRNPD, HNRNPH3, HPRT1, HSPA9, HYI, IDH2, INA, LDHB, LDHC, LRPAP1, MAP2K1, NAPG, NCK1, NDRG1, NFS1, NME1, NUDC, OTUB1, PCMT1, PHB1, PPP1CA, PPT1, PRDX5, PSMA2, PSMA3, PSMB6, PYCR3, RAN, SEC13, SEPTIN5, SEPTIN6, SES2, SNCA, SUCLA2, SUCLG2, SYN1, SYT1, TAGLN3, TMOD2, TPM2, TUFM, UBFD1, YWHAB, YWHAH, YWHAZ (PMID 25852303)

2,3,4,5-Tetrahydro-7,8-dihydroxy-1-phenyl-1H-3-benzazepine results in decreased expression of protein:
- AKR7A2, ALDOC, CAMK2B, CAPZA2, CCT5, DDAH1, DDAH2, DLST, DSTN, ENO1, FGB, FLOT1, GLO1, GNAO1, HBB-B2, HNRNPH2, HNRNPK, HNRNPL, MPST, NAPA, NAPB, NPM1, PACSIN1, PAFAH1B2, PCBP2, PDHB, PDHX, PDIA3, PDLIM1, PIN1, PRDX2, PSMB7, PSME3, PURB, SEPTIN8, SNAP25, SOD2, STIP1, TCP1, UBE2B, UBE2V1, VDAC2 (PMID 25852303)

2,3,4,5-Tetrahydro-7,8-dihydroxy-1-phenyl-1H-3-benzazepine affects the expression of protein:
- ACTB, AKR1B1, ALDOA, ATP5F1A, CAPZB, CCT2, GAPDH, GLUL, HCRTR1, HNRNPA2B1, HNRNPH1, HNRNPK, HNRNPL, HSPB1, IDH3A, MAT2B, MDH2, MGLL, NDRG2, NDUFV1, NIT1, PDHA1, PDXP, PGAM1, PGK1, PPIA, PSMA5, PURA, SEPTIN3, SIRT2, SYN2, TPI1, TPM3, UBE2V2, VDAC1, YWHAG (PMID 25852303)
